Spred1: innate immunity interactions
Curated in InnateDB. Organism: Mus musculus.

- Tal1 interacts with Spred1 (physical association; Spred1 dna). chromatin immunoprecipitation assay, hematopoietic progenitor cell, hematopoietic cell line, PMID 19346495